FKBP8 (Homo sapiens): relations recorded in Comparative Toxicogenomics Database
This database curates links between chemicals and genes. Its gene-to-gene pairs are inferred by rule, often only because both genes are linked to the same chemical, so the cited papers may not show a direct effect.

FKBP8 has its expression controlled by FGF2 [PMID 37664457].
FKBP8 is affected by 1-chloro-2,4-dinitrobenzene; 17beta-hydroxy-17-methylestra-4,9,11-trien-3-one [PMID 17152098]; Bisphenol B [PMID 34186270]; CGP 52608 [PMID 28238834]; Cuprizon [PMID 34122009]; FR900359 [PMID 37730182]; N(alpha)-methyl-L-tryptophan [PMID 31054353]; Resveratrol [PMID 23557933]; all-trans-4-oxoretinoic acid [PMID 15982314]; all-trans-retinoic acid [PMID 15982314]; atrazine [PMID 22378314, 25929836]; bisphenol A [PMID 37567409]; bisphenol F [PMID 34186270]; cannabidiol [PMID 34122009]; clozapine [PMID 34122009]; doxorubicin [PMID 16404146, 29803840]; gold molecular entity [PMID 34973136]; isotretinoin [PMID 15982314]; ivermectin [PMID 32959892]; methotrexate [PMID 24449571]; ochratoxin A [PMID 29098329]; paracetamol [PMID 29067470]; pioglitazone [PMID 32589349]; quercetin [PMID 21632981]; tert-butyl hydroperoxide [PMID 15336504].
FKBP8 is affected by testosterone enanthate [PMID 17440010]; tetrahydropalmatine [PMID 20109541].
FKBP8 is in a complex with RORA.